ZNF445: innate immunity interactions
Curated in InnateDB. Organism: Homo sapiens.

ZNF396 interacts with ZNF445 (physical association). anti tag coimmunoprecipitation, epithelial cell, embryonic kidney cell line, PMID 26186194
ZNF707 interacts with ZNF445 (physical association). anti tag coimmunoprecipitation, epithelial cell, embryonic kidney cell line, PMID 26186194
ZSCAN20 interacts with ZNF445 (physical association). anti tag coimmunoprecipitation, epithelial cell, embryonic kidney cell line, PMID 26186194